Lysine biosynthesis in Lacticaseibacillus casei
Subsystem of Koduru2022 - Lactobacillus casei subsp. casei ATCC 393 (BioModels MODEL2210190001), a genome-scale metabolic model of Lacticaseibacillus casei. It holds 18 reactions and 14 genes.

1. acetyl-diaminopimelate deacetylase, EC 3.5.1.47
   N6-Acetyl-LL-2,6-diaminoheptanedioate + H2O + H+ → LL-2,6-Diaminoheptanedioate + Acetate  (cytoplasm)
   Genes: COBRAProtein72 [LBCZ_RS00180]

2. diaminopimelate epimerase, EC 5.1.1.7
   LL-2,6-Diaminoheptanedioate ⇌ meso-2,6-Diaminoheptanedioate  (cytoplasm)
   Genes: COBRAProtein180 [LBCZ_RS00200]

3. diaminopimelate decarboxylase, EC 4.1.1.20
   meso-2,6-Diaminoheptanedioate + H+ → CO2 + L-Lysine  (cytoplasm)
   Genes: COBRAProtein179 [LBCZ_RS00190]

4. UDP-N-acetylmuramoyl-L-alanyl-D-glutamyl-meso-2,6-diaminopimelate synthetase, EC 6.3.2.13
   meso-2,6-Diaminoheptanedioate + ATP + UDP-N-acetylmuramoyl-L-alanyl-D-glutamate → ADP + H+ + Phosphate + UDP-N-acetylmuramoyl-L-alanyl-D-gamma-glutamyl-meso-2,6-diaminopimelate  (cytoplasm)
   Genes: COBRAProtein547 [LBCZ_RS00800]

5. N6 Acetyl LL 2 6 diaminoheptanedioate amidohydrolase, EC 3.5.1.47
   H2O + N6-Acetyl-LL-2,6-diaminoheptanedioate ⇌ LL-2,6-Diaminoheptanedioate + Acetate  (cytoplasm)
   Genes: COBRAProtein72 [LBCZ_RS00180]

6. acetyldiaminopimelate transaminase, EC 1.7.1.7
   2-Oxoglutarate + N6-Acetyl-LL-2,6-diaminoheptanedioate + H+ ⇌ N-Acetyl-L-2-amino-6-oxopimelate + L-Glutamate  (cytoplasm)
   Genes: COBRAProtein79 [LBCZ_RS03615]

7. apolipoprotein N-acyl transferase, EC 2.3.1.89
   Acetyl-CoA + H2O + 2,3,4,5-Tetrahydrodipicolinate ⇌ N-Acetyl-L-2-amino-6-oxopimelate + Coenzyme A  (cytoplasm)
   Genes: COBRAProtein99 [LBCZ_RS00185]

8. E N-acetyl-L,L-diaminopimelate aminotransferase, EC 2.6.1.-
   2-Oxoglutarate + N6-Acetyl-LL-2,6-diaminoheptanedioate ⇌ L-Glutamate + N-Acetyl-L-2-amino-6-oxopimelate  (cytoplasm)
   Genes: COBRAProtein41 [LBCZ_RS10030]

9. Acetyl CoA L 2 3 4 5 tetrahydrodipicolinate N2 acetyltransferase, EC 2.3.1.89
   Acetyl-CoA + H2O + 2,3,4,5-Tetrahydrodipicolinate ⇌ Coenzyme A + N-Acetyl-L-2-amino-6-oxopimelate  (cytoplasm)
   Genes: COBRAProtein99 [LBCZ_RS00185]

10. aspartate kinase, EC 2.7.2.4
   L-Aspartate + ATP ⇌ 4-Phospho-L-aspartate + ADP  (cytoplasm)
   Genes: COBRAProtein111 [LBCZ_RS09995] or COBRAProtein110 [LBCZ_RS00195]

11. aspartate-semialdehyde dehydrogenase, EC 1.2.1.11
   L-Aspartate 4-semialdehyde + Nicotinamide adenine dinucleotide phosphate + Phosphate ⇌ 4-Phospho-L-aspartate + H+ + Nicotinamide adenine dinucleotide phosphate - reduced  (cytoplasm)
   Genes: COBRAProtein104 [LBCZ_RS00205]

12. succinyl-diaminopimelate desuccinylase, EC 3.5.1.18
   H2O + N-Succinyl-LL-2,6-diaminoheptanedioate → LL-2,6-Diaminoheptanedioate + Succinate  (cytoplasm)
   Genes: COBRAProtein522 [LBCZ_RS05490]

13. 2,3,4,5-Tetrahydrodipicolinate:NAD+ oxidoreductase, EC 1.17.1.8
   2,3-Dihydrodipicolinate + H+ + Nicotinamide adenine dinucleotide - reduced ⇌ Nicotinamide adenine dinucleotide + 2,3,4,5-Tetrahydrodipicolinate  (cytoplasm)
   Genes: COBRAProtein187 [LBCZ_RS00170]

14. tetrahydropicolinate succinylase, EC 2.3.1.117
   H2O + Succinyl-CoA + 2,3,4,5-Tetrahydrodipicolinate → Coenzyme A + N-Succinyl-2-L-amino-6-oxoheptanedioate  (cytoplasm)
   Genes: COBRAProtein99 [LBCZ_RS00185]

15. dihydrodipicolinate reductase (NADPH), EC 1.3.1.26
   2,3-Dihydrodipicolinate + H+ + Nicotinamide adenine dinucleotide phosphate - reduced → Nicotinamide adenine dinucleotide phosphate + 2,3,4,5-Tetrahydrodipicolinate  (cytoplasm)
   Genes: COBRAProtein187 [LBCZ_RS00170]

16. dihydrodipicolinate synthase, EC 4.2.1.52
   L-Aspartate 4-semialdehyde + Pyruvate → 2,3-Dihydrodipicolinate + 2 H2O + H+  (cytoplasm)
   Genes: COBRAProtein188 [LBCZ_RS00175]

17. homoserine dehydrogenase (NADPH), EC 1.1.1.3
   L-Homoserine + Nicotinamide adenine dinucleotide phosphate ⇌ L-Aspartate 4-semialdehyde + H+ + Nicotinamide adenine dinucleotide phosphate - reduced  (cytoplasm)
   Genes: COBRAProtein351 [LBCZ_RS09990]

18. homoserine dehydrogenase (NADH), EC 1.1.1.3
   L-Aspartate 4-semialdehyde + H+ + Nicotinamide adenine dinucleotide - reduced → L-Homoserine + Nicotinamide adenine dinucleotide  (cytoplasm)
   Genes: COBRAProtein351 [LBCZ_RS09990]

Genes: COBRAProtein72, COBRAProtein79, COBRAProtein99, COBRAProtein104, COBRAProtein111, COBRAProtein110, COBRAProtein179, COBRAProtein180, COBRAProtein187, COBRAProtein188, COBRAProtein351, COBRAProtein522, COBRAProtein547, COBRAProtein41